L-arginine degradation via ADI pathway in Staphylococcus aureus (strain NCTC 8325 / PS 47)

Class: Amino-acid degradation

Sub-pathway: carbamoyl phosphate from L-arginine
Step 1 of 2: Arginine deiminase, gene arcA (SAOUHSC_02969), UniProt Q2FUX7, EC 3.5.3.6
  L-arginine + H2O = L-citrulline + NH4(+) [RHEA:19597]
  Location: Cytoplasm
  Evidence for the pathway: by sequence model
